Pathway: fatty acid beta-oxidation
Organism: Vibrio cholerae serotype O1 (strain ATCC 39315 / El Tor Inaba N16961)

Class: Lipid metabolism

Member: 3-ketoacyl-CoA thiolase, gene fadA (VC_2759), UniProt Q9KNI0, EC 2.3.1.16
  an acyl-CoA + acetyl-CoA = a 3-oxoacyl-CoA + CoA [RHEA:21564]
  Location: Cytoplasm
  Evidence for the pathway: by sequence model
Member: Fatty acid oxidation complex subunit alpha, gene fadB (VC_2758), UniProt Q9KNI1, EC 4.2.1.17, 5.1.2.3, 5.3.3.8, 1.1.1.35
  a (3S)-3-hydroxyacyl-CoA + NAD(+) = a 3-oxoacyl-CoA + NADH + H(+) [RHEA:22432]
  a (3S)-3-hydroxyacyl-CoA = a (2E)-enoyl-CoA + H2O [RHEA:16105]
  a 4-saturated-(3S)-3-hydroxyacyl-CoA = a (3E)-enoyl-CoA + H2O [RHEA:20724]
  (3S)-3-hydroxybutanoyl-CoA = (3R)-3-hydroxybutanoyl-CoA [RHEA:21760]
  a (3Z)-enoyl-CoA = a 4-saturated (2E)-enoyl-CoA [RHEA:45900]
  a (3E)-enoyl-CoA = a 4-saturated (2E)-enoyl-CoA [RHEA:45228]
  Evidence for the pathway: by sequence model
Member: 3-ketoacyl-CoA thiolase, gene fadI (VC_1046), UniProt Q9KT59, EC 2.3.1.16
  an acyl-CoA + acetyl-CoA = a 3-oxoacyl-CoA + CoA [RHEA:21564]
  Location: Cytoplasm
  Function: Catalyzes the final step of fatty acid oxidation in which acetyl-CoA is released and the CoA ester of a fatty acid two carbons shorter is formed.
  Evidence for the pathway: by sequence model
Member: Fatty acid oxidation complex subunit alpha, gene fadJ (VC_1047), UniProt Q9KT58, EC 4.2.1.17, 5.1.2.3, 1.1.1.35
  a (3S)-3-hydroxyacyl-CoA = a (2E)-enoyl-CoA + H2O [RHEA:16105]
  a 4-saturated-(3S)-3-hydroxyacyl-CoA = a (3E)-enoyl-CoA + H2O [RHEA:20724]
  a (3S)-3-hydroxyacyl-CoA + NAD(+) = a 3-oxoacyl-CoA + NADH + H(+) [RHEA:22432]
  (3S)-3-hydroxybutanoyl-CoA = (3R)-3-hydroxybutanoyl-CoA [RHEA:21760]
  Location: Cytoplasm
  Evidence for the pathway: by sequence model
